SARS-Cov2 acute and post-active infection in the context of autoimmune and chronic inflammatory diseases
SARS-Cov2 acute and post-active infection in the context of autoimmune and chronic inflammatory diseases. Regina Larionova, et al. J Transl Autoimmun. 2022;5:100154. PMC9005220, F1

Following SARS-Cov2 infection, the initial immune response is altered with an activation of the NF-κB and inflammasome (NRLP3) pathways, while the production of interferon type I (IFN–I) is delayed. Activation of the NF-κB and inflammasome pathways lead to ACE2 (SARS-Cov2 receptor) overexpression that reinforces viral infection, and contributes to an exuberant inflammatory response known as a cytokine storm, at the onset of tissue damage, and the promotion of the autoreactive extrafolicular pathway. In contrast, IFN-I capacity to control the viral spread, innate and acquired immune response is affected.
